Complex: erlin1/2-RNF170 complex
Species: Homo sapiens
Database: CORUM
Description: RNF170 interacts constitutively with the erlin1/2 complex and depletion of the erlin1/2 complex inhibits RNF170 association with activated IP3 receptors but not vice-versa. It appears that RNF170 is recruited to activated IP3 receptors by the erlin1/2 complex.
Functions: receptor recycling; endoplasmic reticulum membrane
Disease: A point mutation Arg-to-Cys in human RNF170 is the cause of autosomaldominant sensory ataxia, a rare, progressive ataxia caused bydegeneration of the posterior columns of the spinal cord (OMIM:608984)
Cell line: alpha T3-1 cell line; HeLa cells
Purification: coimmunoprecipitation
Reference: PMID 21610068

Subunits (3):
- ERLIN1 (ER lipid raft associated 1): Erlin-1
- ERLIN2 (ER lipid raft associated 2): Erlin-2
- RNF170 (ring finger protein 170): E3 ubiquitin-protein ligase RNF170
